MNXR149358: reaction in the MetaNetX namespace

Reaction: vellosimine = 16-epivellosimine
Mass and charge balanced.
Compounds:
- vellosimine (MNXM1371242; chebi:18057), C19H20N2O, charge 0, SMILES C/C=C1/CN2C3CC4=C(NC5=CC=CC=C54)[C@@H]2C[C@@H]1[C@H]3C=O
- 16-epivellosimine (MNXM732387; chebi:16425), C19H20N2O, charge 0, SMILES C/C=C1/CN2C3CC4=C(NC5=CC=CC=C54)[C@@H]2C[C@@H]1[C@@H]3C=O

The same reaction in each source database:
- KEGG R05826: 16-Epivellosimine <=> Vellosimine
